thymine degradation (MetaCyc pathway; reactions matched in BKMS-react)

- dihydropyrimidinase (EC 3.5.2.2) [Homo sapiens DPYS; Mus musculus Dpys; Arabidopsis thaliana PYD2]: beta-ureidoisobutyrate = dihydrothymine + H2O
   note: natural substrates
   ids: MetaCyc RXN-11211; SABIO-RK 514; BRENDA BS140727
- dihydropyrimidine dehydrogenase (NAD+) (EC 1.3.1.1) [Escherichia coli K-12 preA, preT]; dihydropyrimidine dehydrogenase (NADP+) (EC 1.3.1.2) [Homo sapiens DPYD; Mus musculus Dpyd; Arabidopsis thaliana PYD1]: thymine + NADPH + H+ = dihydrothymine + NADP+
   note: natural substrates
   ids: MetaCyc RXN-11209; SABIO-RK 476; BRENDA BS231909
- beta-ureidopropionase (EC 3.5.1.6) [Homo sapiens UPB1; Mus musculus Upb1; Arabidopsis thaliana PYD3]: 2-methyl-N-carbamoyl-beta-alanine + H2O = 2-methyl-beta-alanine + CO2 + NH3
   note: natural substrates
   ids: KEGG R04666; MetaCyc RXN-11210; BRENDA BS370777
Gene names in square brackets are Swiss-Prot proteins with that EC number.